Type: protein
Organism: Homo sapiens

Curated causal relations that act on it:
ATF4 (Cyclic AMP-dependent transcription factor ATF-4) increases the expression of [this protein] by transcriptional regulation.
  Evidence (PMID 33384352; Homo sapiens): QRICH1 promotes the expression of translation-related genes. our combined ChIP-seq and RNA-seq analyses identified that QRICH1 and ATF4 were enriched at the promoters of these specific tRNA synthetases, and that ER stress positively regulated their transcription (Fig. 4I). Together, these findings suggest that QRICH1 and ATF4 modulate tRNA metabolic processes to promote secreted protein synthesis during ER stress.

QRICH1 (Transcriptional regulator QRICH1) increases the expression of [this protein] by transcriptional regulation.
  Evidence (PMID 33384352; Homo sapiens): QRICH1 promotes the expression of translation-related genes. our combined ChIP-seq and RNA-seq analyses identified that QRICH1 and ATF4 were enriched at the promoters of these specific tRNA synthetases, and that ER stress positively regulated their transcription (Fig. 4I). Together, these findings suggest that QRICH1 and ATF4 modulate tRNA metabolic processes to promote secreted protein synthesis during ER stress.

Regulated entity: TARS2
Identifier: Q9BW92
Protein name: Threonine--tRNA ligase, mitochondrial